Reaction: 1,2-Diacyl-sn-glycerol + 2,3-Dehydroacyl-CoA <-> Coenzyme A + Triacylglycerol (SABIO-RK)